Organism: Mus musculus
Assembly: Heteropentamer

Components:
Chrna5 processed chain (Neuronal acetylcholine receptor subunit alpha-5, UniProt Q2MKA5-PRO_0000304938), 1 copy
Chrnb4 processed chain (Neuronal acetylcholine receptor subunit beta-4, UniProt Q8R493-PRO_0000000390), 2 copies
Chrna3 processed chain (Neuronal acetylcholine receptor subunit alpha-3, UniProt Q8R4G9-PRO_0000000347), 2 copies

Ligands: acetylcholine (CHEBI:15355); nicotine (CHEBI:18723)
Evidence: biological system reconstruction evidence based on orthology evidence used in manual assertion (ECO:0005544)
References: PMID 8663494, PMID 10353988, PMID 25460185, PMID 7876208, PMID 19481063, PMID 19126755

Complex: Neuronal nicotinic acetylcholine receptor complex, alpha3-alpha5-beta4
Complex Portal accession: CPX-209
Also called: neuronal nicotinic acetylcholine-gated receptor-channel complex; neuronal nicotinic cholinergic receptor complex; neuronal acetylcholine receptor; alpha3-beta4; neuronal nicotinic acetylcholine-gated ion channel complex; neuronal nicotinic acetylcholine-gated cation channel complex; neuronal nicotinic acetylcholine-gated receptor complex; ionotropic acetylcholine receptor complex

A ligand-gated ion channel receptor complex that is sensitive to endogenous achetylcholine and exogenous nicotinic agents. Ligand binding causes a conformational change of the receptor resulting in the formation of a pore that is permeable to Na+ and/or Ca2+ (inward) and K+ (outward) thereby depolarising the neuron. Mediates fast, short-lived, predominantly post-synaptic (PMID:8461135) transmission of neurotransmitters. alpha5 subunit increases burst duration and rate of desensitization compared to alpha3-beta2 variant. Mainly found in autonomic or ciliary ganglia (and chick retina). Upregulated by pro-inflammatory cytokines, like TNF-alpha.

Properties: Pentamer with stoichiometryof 2x alpha3-2x beta4-1x alpha5. The alpha subunit always supplies the ‘plus’-side of the ligand binding interface and determines ligand affinity whilst any subunit can supply the ‘minus’-binding side which determines ligand selectivity. At least two ligand binding sides are present. The alpha5 subunit can only occupy the 5th position and does not contribute to the ligand binding interfaces. Each subunit has four transmembrane domains and the transmembrane domains 2 line the channel influencing channel conductance and ion selectivity. Signal sequences guide cotranslational assembly in the ER membrane. Palmitoylation of cysteine residues during assembly influence cell-specific expression on the plasma membrane. N-linked, NH2-terminal glycosylation is required for insertion into the plasma membrane. Phosphorylation of the cytoplasmic loop regulates assembly, expression and function. MW ~290 kD for pentamer.

Gene Ontology: acetylcholine-gated cation channel activity (GO:0022848); membrane depolarization (GO:0051899); nicotinic acetylcholine-gated receptor-channel complex (GO:0005892); acetylcholine binding (GO:0042166)